MNXR204151: reaction in the MetaNetX namespace

Reaction: UDP + keratan sulfate II biosynthesis, precursor 3 + 2 H(+) = UDP-N-acetyl-alpha-D-glucosamine + keratan sulfate II boisynthesis, precursor 2
Mass and charge balanced.
Compounds:
- UDP (MNXM1102128; chebi:58223), C9H11N2O12P2, charge -3, SMILES O=C1C=CN([C@@H]2O[C@H](COP(=O)([O-])OP(=O)([O-])[O-])[C@@H](O)[C@H]2O)C(=O)N1
- keratan sulfate II biosynthesis, precursor 3 (MNXM1560651; vmhM:ksii_core4_pre3), C52H81N6O36, charge -5, SMILES CC([O-])=NC1C(O)C[C@@](O[C@@H]2[C@H](O)[C@@H](O)[C@@H](O[C@@H]3[C@@H](O)[C@H](N=C(C)[O-])[C@H](O[C@@H]4[C@@H](O)[C@H](N=C(C)[O-])[C@H](O[C@@H]5[C@H](O)[C@@H](N=C(C)[O-])C(OC[C@H](N)C(=O)O)O[C@@H]5CO)O[C@H]4CO)O[C@H]3CO)O[C@@H]2CO)(C(=O)O)OC1C(O[C@@H]1O[C@@H](CO)[C@H](O)[C@@H](O)[C@@H]1N=C(C)[O-])C(O)CO
- H(+) (MNXM1; mnx:PROTON), H, charge 1, SMILES [H+]
- UDP-N-acetyl-alpha-D-glucosamine (MNXM1104529; chebi:57705), C17H25N3O17P2, charge -2, SMILES CC(=O)N[C@H]1[C@@H](OP(=O)([O-])OP(=O)([O-])OC[C@H]2O[C@@H](N3C=CC(=O)NC3=O)[C@H](O)[C@@H]2O)O[C@H](CO)[C@@H](O)[C@@H]1O
- keratan sulfate II boisynthesis, precursor 2 (MNXM1560650; vmhM:ksii_core4_pre2), C44H69N5O31, charge -4, SMILES CC([O-])=NC1C(O)C[C@@](O[C@@H]2[C@H](O)[C@@H](O)[C@@H](O[C@@H]3[C@@H](O)[C@H](N=C(C)[O-])[C@H](O[C@@H]4[C@@H](O)[C@H](N=C(C)[O-])[C@H](O[C@@H]5[C@H](O)[C@@H](N=C(C)[O-])C(OC[C@H](N)C(=O)O)O[C@@H]5CO)O[C@H]4CO)O[C@H]3CO)O[C@@H]2CO)(C(=O)O)OC1C(O)C(O)CO

The same reaction in each source database:
- VMH AG13T16g: UDP-N-acetyl-alpha-D-glucosamine(2-) + keratan sulfate II boisynthesis, precursor 2 => h + UDP + keratan sulfate II biosynthesis, precursor 3
